Ropivacaine Action Pathway
Source: PathBank, through Pathway Commons. Organism: Homo sapiens.
Genes (36): ABCC8, ALG10B, ATP1A1, ATP1A2, ATP1A3, ATP1A4, ATP1B1, ATP1B2, ATP1B3, CACNA1A, CACNA1C, CACNA1G, CACNA1H, CACNA2D2, CACNB1, CHRNA4, CHRNB2, FXYD2, GRIN1, GRIN2A, GRIN3A, KCND2, KCNE2, KCNH2, KCNIP2, KCNQ2, KCNQ3, KCNQ4, KCNQ5, ORAI1, SCN10A, SCN1B, SCN5A, SNTA1, SNTB1, SNTB2
Small molecules (3): calcium(2+); potassium(1+); sodium(1+)
Pathway Commons derived these pairs by rule from the database's reactions. Any PMIDs belong to those reactions, and may not test the pair.

Relations between its molecules:
- Each of ABCC8, KCND2, KCNE2, KCNH2, KCNIP2 catalyses a step that precedes the step catalysed by ATP1A1, ATP1A2, ATP1A3, ATP1A4, ATP1B1, ATP1B2, ATP1B3, FXYD2 [PMID 2430951, 2477373, 2559024, 2838329, 8798450, 8918259 and 64 more].
- ALG10B catalyses a step that precedes the step catalysed by ATP1A1, ATP1A2, ATP1A3, ATP1A4, ATP1B1, ATP1B2, ATP1B3, FXYD2.
- Each of ATP1A1, ATP1A2, ATP1A3, ATP1A4, ATP1B1, ATP1B2, ATP1B3, FXYD2 catalyses a step that precedes the step catalysed by CHRNA4, CHRNB2, SCN10A, SCN1B, SCN5A [PMID 1309946, 1325650, 2430951, 2477373, 2559024, 2838329 and 51 more]; SNTA1, SNTB1, SNTB2.
- Each of CHRNA4, CHRNB2 catalyses a step that precedes the step catalysed by ATP1A1, ATP1A2, ATP1A3, ATP1A4, ATP1B1, ATP1B2, ATP1B3, FXYD2 [PMID 1309946, 1325650, 2430951, 2477373, 2559024, 2838329 and 51 more].
- Each of ABCC8, KCND2, KCNE2, KCNH2, KCNIP2 controls transport of the chemical potassium(1+) [PMID 9023774, 9230439, 9452476, 9831708, 10025409, 10219239 and 51 more].
- ALG10B controls transport of the chemical potassium(1+).
- Each of CACNA1A, CACNB1, GRIN1, GRIN2A, ORAI1 controls transport of the chemical calcium(2+) [PMID 1309948, 2457808, 2844759, 5961668, 6218823, 8107964 and 49 more].
- Each of CACNA1C, CACNA2D2 controls transport of the chemical calcium(2+) [PMID 1309948, 2457808, 2844759, 5961668, 6218823, 7641683 and 63 more].
- Each of CACNA1G, CACNA1H, GRIN3A, KCNQ2, KCNQ3, KCNQ4, KCNQ5 controls transport of the chemical calcium(2+).
- Each of CHRNA4, CHRNB2 controls transport of the chemical sodium(1+) [PMID 1309946, 1325650, 7720699, 8626462, 8987816, 9037075 and 38 more]; potassium(1+); calcium(2+) [PMID 1309948, 2457808, 2844759, 5961668, 6218823, 8107964 and 49 more].
- Each of SCN10A, SCN1B, SCN5A controls transport of the chemical sodium(1+) [PMID 1309946, 1325650, 7720699, 8626462, 8987816, 9037075 and 38 more].
- Each of SNTA1, SNTB1, SNTB2 controls transport of the chemical sodium(1+).
- Found in complexes with one another: ATP1A1, ATP1A2, ATP1A3, ATP1A4, ATP1B1, ATP1B2, ATP1B3, FXYD2 [PMID 14681455, 18075585, 19542013, 21228272, 25772291, 35803952 and 1 more].
- Found in complexes with one another: CACNA1A, CACNA2D2, CACNB1.
- Found in complexes with one another: GRIN1, GRIN2A, GRIN3A [PMID 14681455, 18184566, 19793963, 22246434, 24386575, 25556790 and 1 more].
- Found in complexes with one another: CHRNA4, CHRNB2 [PMID 12202488].
- Found in complexes with one another: KCND2, KCNIP2 [PMID 11747815, 14681455].
- Found in complexes with one another: SCN10A, SCN1B.